Reaction: diphosphate + (13E)-labda-7,13-dien-15-ol = (2E,6E,10E)-geranylgeranyl diphosphate + H2O
Mass and charge balanced.

The same reaction in each source database:
- KEGG: Geranylgeranyl diphosphate + H2O <=> (13E)-Labda-7,13-dien-15-ol + Diphosphate
- MetaCyc: geranylgeranyl diphosphate + H2O => (13E)-labda-7,13-dien-15-ol + diphosphate
- ModelSEED: H2O + Geranylgeranyl diphosphate = PPi + H+ + (13E)-Labda-7,13-dien-15-ol

Names: geranylgeranyl-diphosphate diphosphohydrolase [(13E)-labda-7,13-dien-15-ol-forming]; R09874; (13E)-labda-7,13-dien-15-ol synthase
EC numbers: 3.1.7.10 ((13E)-labda-7,13-dien-15-ol synthase)
Source identifiers: KEGG R09874, MetaCyc RXN-12892, ModelSEED rxn16714
MetaNetX MNXR113274
